Gjd2 (MGI:MGI:1334209)
Organism: Mus musculus
Type: Gene Ontology causal activity model

Annotated activities:
- Gjd2 acts causally upstream of or within cell-cell signaling [mutant phenotype: PMID 15659592]
- Gjd2 acts causally upstream of or within action potential (occurs in retina; occurs in retinal ganglion cell) [mutant phenotype: PMID 15608630]
- Gjd2 acts causally upstream of or within visual perception [mutant phenotype: PMID 15659592]
- Gjd2 acts causally upstream of or within chemical synaptic transmission [mutant phenotype: PMID 15659592]
- Gjd2 has protein binding; input Tjp2 [physical interaction: PMID 16650609]
Other statements:
- Gjd2 (located in gap junction) [sequence orthology: GO_REF:0000008]